RHEA:12452: inositol-tetrakisphosphate 1-kinase

Enzyme classification: EC 2.7.1.134, inositol-tetrakisphosphate 1-kinase
Equation: 1D-myo-inositol 3,4,5,6-tetrakisphosphate + ATP = 1D-myo-inositol 1,3,4,5,6-pentakisphosphate + ADP + H(+)
Left side:
- 1D-myo-inositol 3,4,5,6-tetrakisphosphate [1D-myo-inositol 3,4,5,6-tetrakisphosphate(8−)]: CHEBI:57539; formula C6H8O18P4, charge -8; SMILES O=P([O-])([O-])O[C@H]1[C@H](OP(=O)([O-])[O-])[C@@H](OP(=O)([O-])[O-])[C@@H](O)[C@@H](O)[C@@H]1OP(=O)([O-])[O-]
- ATP [ATP(4−)]: CHEBI:30616; formula C10H12N5O13P3, charge -4; SMILES Nc1ncnc2c1ncn2[C@@H]1O[C@H](COP(=O)([O-])OP(=O)([O-])OP(=O)([O-])[O-])[C@@H](O)[C@H]1O
Right side:
- 1D-myo-inositol 1,3,4,5,6-pentakisphosphate [myo-inositol 1,3,4,5,6-pentakisphosphate(10−)]: CHEBI:57733; formula C6H7O21P5, charge -10; SMILES O=P([O-])([O-])O[C@@H]1[C@@H](OP(=O)([O-])[O-])[C@H](OP(=O)([O-])[O-])[C@H](O)[C@H](OP(=O)([O-])[O-])[C@H]1OP(=O)([O-])[O-]
- ADP [ADP(3−)]: CHEBI:456216; formula C10H12N5O10P2, charge -3; SMILES Nc1ncnc2c1ncn2[C@@H]1O[C@H](COP(=O)([O-])OP(=O)([O-])[O-])[C@@H](O)[C@H]1O
- H(+) [hydron]: CHEBI:15378; formula H, charge 1; SMILES [H+]
Reaction SMILES (left to right): O=P([O-])([O-])O[C@H]1[C@H](OP(=O)([O-])[O-])[C@@H](OP(=O)([O-])[O-])[C@@H](O)[C@@H](O)[C@@H]1OP(=O)([O-])[O-].NC1=NC=NC2=C1N=CN2[C@@H]1O[C@H](COP(=O)([O-])OP(=O)([O-])OP(=O)([O-])[O-])[C@@H](O)[C@H]1O>>O=P([O-])([O-])O[C@@H]1[C@@H](OP(=O)([O-])[O-])[C@H](OP(=O)([O-])[O-])[C@H](O)[C@H](OP(=O)([O-])[O-])[C@H]1OP(=O)([O-])[O-].NC1=NC=NC2=C1N=CN2[C@@H]1O[C@H](COP(=O)([O-])OP(=O)([O-])[O-])[C@@H](O)[C@H]1O.[H+]
Status: approved, chemically balanced.
Gene Ontology function: GO:0047325 inositol-3,4,5,6-tetrakisphosphate 1-kinase activity
Cross-references: MetaCyc 2.7.1.134-RXN; Reactome R-HSA-1855162.3; Reactome R-HSA-994137.4; KEGG R03479

Enzymes curated in Swiss-Prot (27 proteins, 12 organisms):
- Arabidopsis thaliana (Mouse-ear cress): ITPK2, Inositol-tetrakisphosphate 1-kinase 2 (O81893; experimental; PMID:17698066); ITPK1, Inositol-tetrakisphosphate 1-kinase 1 (Q9SBA5; curator inference); ITPK3, Inositol-tetrakisphosphate 1-kinase 3 (Q9SUG3; experimental; PMID:17698066)
- Bos taurus (Bovine): ITPK1, Inositol-tetrakisphosphate 1-kinase (P0C0T1; physiological direction left-to-right and right-to-left; experimental; PMID:8662638)
- Entamoeba histolytica (strain ATCC 30459 / HM-1:IMSS / ABRM): ITPK1, Inositol-tetrakisphosphate 1-kinase (Q9XYQ1; experimental; PMID:10802324)
- Glycine max (Soybean) (Glycine hispida): ITPK1, Inositol-tetrakisphosphate 1-kinase 1 (A7X657; physiological direction left-to-right and right-to-left; experimental; PMID:18474240, PMID:35635723); ITPK2, Inositol-tetrakisphosphate 1-kinase 2 (A7X665; physiological direction left-to-right and right-to-left; experimental; PMID:18474240, PMID:35635723); ITPK3, Inositol-tetrakisphosphate 1-kinase 3 (A7X672; physiological direction left-to-right and right-to-left; experimental; PMID:18474240); ITPK4, Inositol-tetrakisphosphate 1-kinase 4 (A7X680; physiological direction left-to-right and right-to-left; experimental; PMID:18474240)
- Homo sapiens (Human): ITPK1, Inositol-tetrakisphosphate 1-kinase (Q13572; physiological direction left-to-right and right-to-left; experimental; PMID:11042108, PMID:15762844, PMID:17616525)
- Zea mays (Maize): ITPK1, Inositol-tetrakisphosphate 1-kinase 1 (Q84Y01; physiological direction left-to-right and right-to-left; experimental; PMID:12586875, PMID:35635723)
- Danio rerio (Zebrafish) (Brachydanio rerio): itpk1, Inositol-tetrakisphosphate 1-kinase (Q7ZU91; physiological direction left-to-right and right-to-left; by similarity)
- Gallus gallus (Chicken): ITPK1, Inositol-tetrakisphosphate 1-kinase (Q5F480; physiological direction left-to-right and right-to-left; by similarity)
- Mus musculus (Mouse): Itpk1, Inositol-tetrakisphosphate 1-kinase (Q8BYN3; physiological direction left-to-right and right-to-left; by similarity)
- Oryza sativa subsp. indica (Rice): ITPK5, Inositol-tetrakisphosphate 1-kinase 5 (A0JJZ6; curator inference); ITPK4, Inositol-tetrakisphosphate 1-kinase 4 (A2X4M8; curator inference); ITPK1, Inositol-tetrakisphosphate 1-kinase 1 (A2Z4C5; curator inference); ITPK2, Inositol-tetrakisphosphate 1-kinase 2 (B8AJL9; curator inference); ITPK3, Inositol-tetrakisphosphate 1-kinase 3 (B8AR41; curator inference); ITPK6, Inositol-tetrakisphosphate 1-kinase 6 (B8BDK0; curator inference)
- Oryza sativa subsp. japonica (Rice): ITPK6, Inositol-tetrakisphosphate 1-kinase 6 (Q0J0B2; curator inference); ITPK2, Inositol-tetrakisphosphate 1-kinase 2 (Q10PL5; curator inference); ITPK1, Inositol-tetrakisphosphate 1-kinase 1 (Q33BI9; curator inference); ITPK4, Inositol-tetrakisphosphate 1-kinase 4 (Q6K7B8; curator inference); ITPK3, Inositol-tetrakisphosphate 1-kinase 3 (Q75GI4; curator inference); ITPK5, Inositol-tetrakisphosphate 1-kinase 5 (Q7XBW0; curator inference)
- Xenopus laevis (African clawed frog): itpk1, Inositol-tetrakisphosphate 1-kinase (Q7SY78; physiological direction left-to-right and right-to-left; by similarity)

Literature: PMID:17616525, PMID:17698066, PMID:8662638, PMID:2584198, PMID:2829850, PMID:10802324, PMID:2823793, PMID:3497156, PMID:11042108, PMID:11909533
